Hoxb1: innate immunity interactions
Curated in InnateDB. Organism: Mus musculus.

Dnajc2 interacts with Hoxb1 (physical association; Hoxb1 dna). chromatin immunoprecipitation assay, embryonic stem cell, embryo, PMID 25361733